MNXR155191: Transport of 14, 15-DIHETE, Active Transport

Reaction: H(+) (MNXM1) [side 1] + 14,15-DiHETE (MNXM33360) [side 2] + ADP (MNXM40333) [side 1] + phosphate (MNXM9) [side 1] = 14,15-DiHETE (MNXM33360) [side 1] + ATP (MNXM3) [side 1] + H2O (WATER) [side 1]
Mass and charge balanced. Transport between compartments.
Compounds:
- H(+) (MNXM1; mnx:PROTON), H, charge 1, SMILES [H+]
- 14,15-DiHETE (MNXM33360; chebi:88459), C20H32O4, charge 0, SMILES CC/C=C\CC(O)C(O)C/C=C\C/C=C\C/C=C\CCCC(=O)O
- ADP (MNXM40333; chebi:456216), C10H12N5O10P2, charge -3, SMILES NC1=NC=NC2=C1N=CN2[C@@H]1O[C@H](COP(=O)([O-])OP(=O)([O-])[O-])[C@@H](O)[C@H]1O
- phosphate (MNXM9; chebi:43474), HO4P, charge -2, SMILES [H]OP(=O)([O-])[O-]
- ATP (MNXM3; chebi:30616), C10H12N5O13P3, charge -4, SMILES NC1=NC=NC2=C1N=CN2[C@@H]1O[C@H](COP(=O)([O-])OP(=O)([O-])OP(=O)([O-])[O-])[C@@H](O)[C@H]1O
- H2O (WATER; mnx:WATER), H2O, charge 0, SMILES [H]O[H]

The same reaction in each source database:
- BiGG CE7172ATP (Transport of 14, 15-DIHETE, Active Transport): ADP C10H12N5O10P2 [cytosol] + H+ [cytosol] + Phosphate [cytosol] + 14,15-DiHETE [extracellular] = ATP C10H12N5O13P3 [cytosol] + H2O H2O [cytosol] + 14,15-DiHETE [cytosol]
- VMH CE7172ATP: Water [cytosol] + ATP [cytosol] + 14,15-DiHETE [cytosol] => h [cytosol] + ADP [cytosol] + hydrogenphosphate [cytosol] + 14,15-DiHETE [extracellular]
